FEM1AP2 (Homo sapiens): relations recorded in Comparative Toxicogenomics Database

FEM1AP2 is affected by aristolochic acid A [PMID 33212167].